# DGAT2 (Diacylglycerol O-acyltransferase 2, Q9ASU1), Arabidopsis thaliana

Lipid metabolism enzyme curated in SwissLipids (SLP:000001912). Curated reactions: 1.

- 1 1,2-dihexanoyl-sn-glycerol + 1 (9Z)-octadecenoyl-CoA => 1 1,2-dihexanoyl-3-(9Z-octadecenoyl)-sn-glycerol + 1 CoA [RHEA:56541]